IMP biosynthesis via salvage pathway in Methanococcus maripaludis (strain C5 / ATCC BAA-1333)

Class: Purine metabolism

Sub-pathway: IMP from hypoxanthine
Step 1 of 1: Hypoxanthine/guanine phosphoribosyltransferase, gene hpt (MmarC5_1530), UniProt A4G043, EC 2.4.2.8
  IMP + diphosphate = hypoxanthine + 5-phospho-alpha-D-ribose 1-diphosphate [RHEA:17973]
  GMP + diphosphate = guanine + 5-phospho-alpha-D-ribose 1-diphosphate [RHEA:25424]
  Location: Cytoplasm
  Function: Catalyzes a salvage reaction resulting in the formation of IMP that is energically less costly than de novo synthesis.
  Evidence for the pathway: by sequence model
